Kim2021 - Development of a Genome-Scale Metabolic Model and Phenome Analysis of the Probiotic Escherichia coli Strain Nissle 1917 (BioModels BIOMD0000001062): Biosynthesis of type II polyketide products
Organism: Escherichia coli
1 reaction and 2 genes.
The model assigns no subsystems; reactions are grouped by the KEGG pathway of their KEGG reaction, so a group may be only a fragment of its pathway.

1. FMN reductase (FMNRx), EC 1.5.1.41, 1.5.1.42, 1.5.1.36, 1.5.1.39, 1.5.1.-
   FMN + H+ + NADH -> Reduced FMN + NAD+  (cytosol)
   Genes: ssuE [ECOLIN_RS04960] or fre [ECOLIN_RS22160]
   Rhea 21620, 21622; KEGG R05705; MetaNetX MNXR99607